Candidate Homo sapiens genes, from OCR of the figure and alias matching: STBD1, GABARAPL2, GABARAPL1

Caption: STBD1-mediated glycophagy originated before the diversification of bilaterians. In mollusks and other lophotrochozoans, STBD1α represents the ancestral domain architecture of STBD1 proteins. Among them, oyster STBD1α binds glycogen with high affinity and subsequently anchors to GABARAPL2, facilitating glycophagic flux and providing a primary energy source. Vertebrate STBD1β proteins inherited an ancestral chordate rearrangement of the CBM20 domain to the C-terminus, resulting in lower binding affinity with glycogen compared to the N-terminal position, leading to a relatively reduced glycophagic flux through the glycophagy pathway by binding with GABARAPL or GABARAPL1. Consequently, oysters utilize glycophagy to degrade glycogen as a primary energy source, whereas vertebrates rely more strongly on lipophagy. LD lipid droplet, FFA free fat acid. Created in BioRender. Ren, L. (2025) https://BioRender.com/u86c722. Parts of this figure were created with BioRender.com released under a Creative Commons Attribution-NonCommercial-NoDerivatives 4.0 International license. The silhouette images of the animals in this figure were modified from PhyloPic (https://www.phylopic.org/), which is an open database of free silhouette images of animals, plants, and other life forms, available for reuse under Creative Commons licenses
Paper: Glycophagy is an ancient bilaterian pathway supporting metabolic adaptation through STBD1 structural evolution. Liting Ren, et al. Commun Biol. 2026;9(NA). PMC12913940, F7
Pathway figure: Structural evolution of STBD1 distinguishes glycophagy between oysters and vertebrates
